Cytotoxins
organism not stated, Comparative Toxicogenomics Database, MeSH D003603

Cytotoxins results in increased splicing of mRNA:
- XBP1 (PMID 21147958)
